A KEGG ortholog group

[Reactions catalysed]
  alpha-D-Ribose 1-phosphate + ATP <=> D-Ribose 1,5-bisphosphate + ADP (R13089)

[Pathways]
  Pentose phosphate pathway (map00030)
  Metabolic pathways (map01100)

[Modules]
  Pentose bisphosphate pathway (nucleoside degradation), archaea, nucleoside/NMP => 3-PGA/glycerone phosphate (M00968)

[Functional classification]
  Enzymes > 2. Transferases > 2.7  Transferring phosphorus-containing groups > 2.7.1  Phosphotransferases with an alcohol group as acceptor > 2.7.1.239  this ortholog

This ortholog is alpha-D-ribose-1-phosphate 5-kinase (ATP).
KEGG ortholog K26208
EC: 2.7.1.239

[Cross-references]
  COG: COG0524

[References]
  Sato T et al. A non-carboxylating pentose bisphosphate pathway in halophilic archaea. Commun Biol 5:1290 (2022) PMID:36434094
